(R)-2,3-Dihydroxypropane-1-sulfonate (cpd20923) in ModelSEED biochemistry

formula C3H7O5S, charge -1, mass 156.0; SMILES O=S(=O)([O-])C[C@H](O)CO; InChIKey YPFUJZAAZJXMIP-GSVOUGTGSA-M

Synonyms: (2R)-3-sulfopropanediol; (2R)-2,3-dihydroxypropane-1-sulfonate; (2R)-3-sulfopropanediol anion; (R)-2,3-dihydroxypropane 1-sulfonate

KEGG C19675; MetaCyc CPD-12692; ChEBI 60997

Formed in:
- NADH + H+ + 2-oxo-3-hydroxy-propane-1-sulfonate <=> NAD + (R)-2,3-Dihydroxypropane-1-sulfonate (rxn22084)
Consumed in:
- H2O + 2 NAD + (R)-2,3-Dihydroxypropane-1-sulfonate <=> 2 NADH + 3 H+ + (2R)-3-Sulfolactate (rxn16387, EC 1.1.1.308)